Candidate Homo sapiens genes, from OCR of the figure and alias matching: TGFB1, MIAT, MEG3, APTR, FURIN, CYP4B1, SMAD3, N4BP2, PLXNA4, CFTR, ZEB2, MYD88

Caption: Schematic diagram of the effects and underlying mechanisms of lncRNAs in various fibroses. Green: LncRNAs involved in liver fibrosis. APTR promotes HSC activation via recruitment of the PRC2 complex to and subsequent inhibition of the p21 promoter. The inhibited expression of the tumor repressor gene p21 promotes ECM synthesis and liver fibrosis. LincRNA-p21 also promotes liver fibrosis via a direct decrease in p21 expression. MEG3 inhibits cell proliferation and induces apoptosis, but TGF-β1 decreases MEG3 expression via mediation of the methylation of the MEG3 promoter, which induces liver fibrosis. MiRNA-222 is involved in liver fibrosis via targeting of the GAS5 gene. However, GAS5 is a competing endogenous RNA (ceRNA) that directly binds to miR-222 and increases the level of the tumor suppressor p27, which inhibits HSC activation and proliferation. GAS5 is downregulated in activated HSCs and fibrotic liver tissues. Yellow: LncRNAs involved in cardiac fibrosis. TGF-β1-induced upregulation of lncRNA H19 correlates with a gradual decrease in DUSP5 expression, which represses the DUSP5/ERK1/2 signaling pathway in primary rat cardiac fibroblasts. Ang II treatment decreases the levels of lncRNA-NR024118 and Cdkn1c in cardiac fibroblasts via its cognate receptor, Ang II receptor type I (AT1). MIAT functions as a ceRNA for miR-24 and upregulates TGF-β1 expression to induce the subsequent activation of CFs. Blue: LncRNAs involved in kidney fibrosis. H19 is upregulated in TGF-β2-induced HK-2 cell fibrosis via sponging of miR-17 (artificial miRNA decoy), and np_5318/np_17856 level is upregulated in TGF-β-induced cells, which promotes the fibrotic process. CYP4B1-PS1-001/ ENSMUST0000 0147869 is downregulated in kidney tissues from db/db mice and promotes the proliferation of MCs. Brown: LncRNAs involved in lung fibrosis. MRAK088388 may be regulated in lung myofibroblast growth and collagen deposition via sponging of miR-29, which binds to N4bp2. MRAK081523 may compete with the let-7i pool to regulate the expression of Plxna4. MiR-489 may function as an anti-fibrotic miRNA via targeting MyD88 and Smad3, and the lncRNA CHRF inhibits miR-489 expression. Upregulated uc.77 and 27000086A05Rik target Zeb2 and Hoxa3, respectively. Downexpression of BGas induces CFTR overexpression and results in LEC proliferation and ECM production. ‘T’ (blunt) ends of connectors represent negative regulation, and pointed (arrowhead) ends represent positive regulation. Red-colored bold font indicates lncRNAs. CFs, cardiac fibroblasts; ECM, extracellular matrix; HSCs, hepatic stellate cells; LECs, lung epithelial cells; MCs, mesangial cells.
Paper: Critical effects of long non-coding RNA on fibrosis diseases. Yue Zhang, et al. Exp Mol Med. 2018 Jan;50(1):e428. PMC5799794, F1
Pathway figure: Effects and underlying mechanisms of lncRNAs in various fibroses
